EC 4.2.3.85: alpha-eudesmol synthase

Class: Lyases (EC 4.-.-.-) > Carbon-oxygen lyases (EC 4.2.-.-) > Acting on phosphates (EC 4.2.3.-)
Reaction catalysed:
- (2E,6E)-farnesyl diphosphate + H2O = alpha-eudesmol + diphosphate
Rhea reactions: (2E,6E)-farnesyl diphosphate + H2O = alpha-eudesmol + diphosphate (RHEA:30951)
Comments:
- The recombinant enzyme from ginger (Zingiber zerumbet) gives 62.6% beta-eudesmol, 16.8% 10-epi-gamma-eudesmol, 10% alpha-eudesmol, and 5.6% aristolene. cf. EC 4.2.3.68 and EC 4.2.3.84.
Cofactors recorded on its proteins: Mg(2+) (1), Mn(2+) (1)
Pathways recorded on its proteins:
- Secondary metabolite biosynthesis; terpenoid biosynthesis (1)

Swiss-Prot proteins (1 in 1 organisms):
- Zingiber zerumbet (Shampoo ginger) (Amomum zerumbet): ZSS2 (B1B1U4)
